MNXR163338: NADH:Ferricytochrome-B5 Oxidoreductase

Reaction: 2 Ferricytochrome B5 (MNXM1092071) + NADH (MNXM10) = 2 Ferrocytochrome B5 (MNXM1092072) + NAD(+) (MNXM8)
Not balanced or not checked.

The same reaction in each source database:
- BiGG r0023 (NADH:Ferricytochrome-B5 Oxidoreductase): H+ + Nicotinamide adenine dinucleotide + 2 Ferrocytochrome B5 = Nicotinamide adenine dinucleotide - reduced + 2 Ferricytochrome B5
